Methionine metabolism

Organism: Cryptosporidium muris RN66
Source: Library of Apicomplexan Metabolic Pathways (LAMP)

Enzymes:
- [methionine synthase] reductase; EC Number: 1.16.1.8; Gene id: CMU_028430
- S-adenosylmethionine-dependent methyltransferase; EC Number: 2.1.1.-; Gene id: CMU_014260
- S-adenosylmethionine-dependent methyltransferase; EC Number: 2.1.1.-; Gene id: CMU_029480
- Homocysteine S-methyltransferase; EC Number: 2.1.1.10; Gene id: Missing in annotation
- Methionine adenosyl transferase; EC Number: 2.5.1.6; Gene id: CMU_034740
- Adenosylhomocysteinase; EC Number: 3.3.1.1; Gene id: CMU_037660
- Met-tRNA ligase; EC Number: 6.1.1.10; Gene id: CMU_006170
- tRNA binding protein; EC Number: none; Gene id: CMU_018940
- other listed genes: CMU_015150, CMU_032300
- DNA (cytosine-5-)-methyltransferase; EC Number: 2.1.1.37; Gene id: CMU_018810
- DNA (cytosine-5-)-methyltransferase; EC Number: 2.1.1.37; Gene id: CMU_039710

Methionine, an essential amino acid in humans is also essential to all apicomplexans and need to be salvaged from the host. The methionine metabolism pathway in Cryptosporidia is essential for providing S-adenosylmethionine, the methyl group donor in various reactions. A metabolic capability which is present in Plasmodium falciparum and absent in Coccidia including Cryptosporidia is the synthesis of polyamines such as spermine and spermidine. This has been incorporated with methionine metabolism in MPMP (methionine and polyamine metabolism). The genes coding for the enzymes ornithine decarboxylase, arginine decarboxylase and spermine/spermidine synthase are absent in the genomes of Cryptosporidia. Polyamine oxidase and spermine/spermidine N-acetyltransferase (SSAT) enzymes are present in Cryptosporidia genomes as in other Coccidia. The activities of arginine decarboxylase, spermine N-acetyltransferase and spermidine N-acetyltransferase were detected in Cryptosporidium parvum extracts although ornithine decarboxylase was not experimentally detected [1, 2]. This suggests the occurance of back conversion of putrescine from spermine salvaged from host.
List of genes annotated as tRNA-Met in C. muris genome
Examples of adenosylmethionine-dependent methyltransferases in Cryptosporidium muris genome

Sources and fates of metabolites:
- substrate Methionine, from Host
- product Adenosine, used in Purine metabolism
